Pathway figure: Mitochondrial dysfunction and alcohol-associated liver disease: a novel pathway and therapeutic target
Paper: Mitochondrial dysfunction and alcohol-associated liver disease: a novel pathway and therapeutic target. Mohamed A. Abdallah, et al. Signal Transduct Target Ther. 2020;5:26. PMC7054548, F1
Automatic matches of the figure's words to Homo sapiens gene names (unchecked): NR4A1, TP53, PRKDC, FUNDC1, ABCD1

Caption: Alcohol-induced upregulation of NR4A1 with subsequent DNA-PKcs and p53 bond resulting in a Drp1 activation, resulting in mitochondrial structural damage and b inhibition of FUNDC1-mediated protective mitophagy, resulting in mitochondrial bioenergetics defect. These mitochondrial abnormalities result in hepatocyte apoptosis, inflammation, and fibrosis with the development of alcohol-associated liver disease
